Decrease, Oogenesis (F3)
Key event 1782, AOP-Wiki

Level of organisation: Organ
Upstream events: Increase, Oocyte apoptosis (F3); Increase, Ovarian follicle breakdown (F3)
Downstream events: Decrease, Fecundity (F3)

Part of:
- DNA methyltransferase inhibition leading to transgenerational effects (1) (AOP 340, as key event)
- DNA methyltransferase inhibition leading to transgenerational effects (2) (AOP 341, as key event)